Candidate Homo sapiens genes, from OCR of the figure and alias matching: SP1, GSK3B, TLR4, JAK2, STAT3

Caption: Schematic overview of neuroprotection by the volatile anesthetics sevoflurane and isoflurane. (a) Isoflurane promotes cell survival by activating the DNA binding complex HIF-1α, resulting in increased levels of Erk1/2 and iNOS. Isoflurane also attenuates apoptosis via activation of TREK1- and KATP-channels. Activation of the TGF- β /JNK signaling pathway facilitates part of the neuroprotective effect of isoflurane. In addition, isoflurane leads to increased expression of SP1 and activation of the PI3K/Akt signaling pathway. Isoflurane, but not sevoflurane promotes part of its detrimental action with the p75-NTR receptor, located solely in neurons. (b) Sevoflurane reduces the expression of pro-inflammatory cytokines by regulating the TLR-4/NF-κB signaling pathway. Furthermore, sevoflurane improves neuronal survival and decreases apoptosis and cellular atrophy via the PI3K/Akt and JAK/STAT pathways. Sevoflurane also acts as an anti-oxidant and helps maintain vascular endothelial integrity.
Paper: Neuroprotection Is in the Air—Inhaled Gases on Their Way to the Neurons. Stefanie Scheid, et al. Cells. 2023 Oct;12(20). PMC10605176, F1
Pathway figure: Neuroprotection by the volatile anesthetics sevoflurane and isoflurane
